Ortholog: 5,7-dihydroxy-2-methylchromone synthase
KEGG ortholog K21385
Symbol: PCS
EC: 2.3.1.216

[Functional classification]
- KEGG Orthology (KO) > Brite Hierarchies > Protein families: metabolism > Polyketide biosynthesis proteins
- Enzymes > 2. Transferases > 2.3  Acyltransferases > 2.3.1  Transferring groups other than aminoacyl groups > 2.3.1.216  5,7-dihydroxy-2-methylchromone synthase
- Polyketide biosynthesis proteins > Polyketide synthase (PKS) > Type III PKS > Plant type

[References]
- Abe I et al. A plant type III polyketide synthase that produces pentaketide chromone. J Am Chem Soc 127:1362-3 (2005) doi:10.1021/ja0431206
